Organism: Saccharomyces cerevisiae S288C
Source: YeastPathways SGD 22.5

Reactions in order:
1. a 1-phosphatidyl-1D-myo-inositol 4,5-bisphosphate + H2O => a 1,2-diacyl-sn-glycerol + D-myo-inositol (1,4,5)-trisphosphate + H+ (EC 3.1.4.11)
   enzyme: phosphoinositide-specific phospholipase C, encoded by PLC1 (YPL268W); evidence: PMID 8395015
2. D-myo-inositol (1,4,5)-trisphosphate + ATP => H+ + D-myo-inositol (1,3,4,5)-tetrakisphosphate + ADP (EC 2.7.1.127)
   enzyme: inositol 1,4,5-trisphosphate 3-kinase, encoded by ARG82 (YDR173C)
3. D-myo-inositol (1,3,4,5)-tetrakisphosphate + ATP => H+ + D-myo-inositol 1,3,4,5,6-pentakisphosphate + ADP (EC 2.7.1.151)
   enzyme: inositol-1,3,4,5-tetrakisphosphate 6-kinase, encoded by ARG82 (YDR173C); evidence: experimental, PMID 10683435
4. D-myo-inositol (1,4,5)-trisphosphate + ATP => H+ + D-myo-inositol (1,4,5,6)-tetrakisphosphate + ADP (EC 2.7.1.151)
   part of the overall reaction D-myo-inositol (1,4,5)-trisphosphate + 2 ATP => D-myo-inositol 1,3,4,5,6-pentakisphosphate + 2 ADP + 2 H+
   enzyme: ARGRIII inositol polyphosphate multikinase, encoded by ARG82 (YDR173C); evidence: computational, PMID 15189570
   follows step 1
5. D-myo-inositol (1,4,5,6)-tetrakisphosphate + ATP => H+ + D-myo-inositol 1,3,4,5,6-pentakisphosphate + ADP (EC 2.7.1.151)
   enzyme: inositol-1,4,5,6-tetrakisphosphate 3-kinase, encoded by ARG82 (YDR173C); evidence: experimental, PMID 10683435
6. ATP + D-myo-inositol 1,3,4,5,6-pentakisphosphate => ADP + phytate + H+ (EC 2.7.1.158)
   enzyme: inositol (1,3,4,5,6)-pentakisphosphate 2-kinase, encoded by IPK1 (YDR315C); Km ATP 63 µM, D-myo-inositol 1,3,4,5,6-pentakisphosphate 0.6 µM; evidence: experimental, PMID 10960485
   enzyme: inositol polyphosphate kinase, encoded by KCS1 (YDR017C)
   enzyme: inositol polyphosphate kinase, encoded by VIP1 (YLR410W); evidence: computational, PMID 15189570
   follows step 3
7. ATP + phytate => ADP + 1D-myoinositol 5-diphosphate 1,2,3,4,6-pentakisphosphate (EC 2.7.4.21)
   enzyme: inositol-hexakisphosphate kinase, encoded by KCS1 (YDR017C); evidence: PMID 10574768, 11956213
   enzyme: pKC1 Suppressor, encoded by KCS1 (YDR017C)
   follows step 10
8. ATP + 1D-myoinositol 5-diphosphate 1,2,3,4,6-pentakisphosphate => ADP + a bis(diphospho)-1D-myo-inositol tetrakisphosphate + H+ (EC 2.7.4.24)
   enzyme: diphosphoinositol-pentakisphosphate kinase, encoded by VIP1 (YLR410W); evidence: PMID 17412958
9. reaction without a stored equation
   follows step 12
10. reaction without a stored equation
11. reaction without a stored equation
   follows step 6
12. L-ornithine [out] => L-ornithine [in] (location: cytosol to mitochondrial lumen)
   enzyme: mitochondrial L-ornithine carrier protein, encoded by ORT1 (YOR130C)
13. ATP + D-myo-inositol 1,3,4,5,6-pentakisphosphate => a diphospho-1D-myo-inositol tetrakisphosphate + ADP (EC 2.7.1)
   enzyme: inositol-pentakisphosphate kinase, encoded by KCS1 (YDR017C); evidence: PMID 10827188
   enzyme: pKC1 Suppressor, encoded by KCS1 (YDR017C)
   follows step 5, 3

Genes (7): PLC1, ARG82, IPK1, KCS1, VIP1, ORT1, DDP1

The pathway described above is: inositol phosphate biosynthesis

Identifier: PWY3O-402
Synonyms: inositol polyphosphate biosynthesis; inositol pyrophosphate biosynthesis
Pathway class: Cyclitols Biosynthesis
Linked pathways: a 1-phosphatidyl-1D-myo-inositol 4,5-bisphosphate -> phosphatidylinositol phosphate biosynthesis; phosphatidylinositol phosphate biosynthesis
Evidence: experimental
References: PMID 16781889, 16429326, 17412958, 11956213

Summary:
Inositol phosphates (IPs) are an important class of signaling molecules that regulate cellular processes such as transcription, mRNA export, DNA repair, chromatin remodeling, glucose-induced calcium signaling, telomere elongation, vacuolar biogenesis, the stress response, cell wall synthesis and phosphate homeostasis (reviewed in [PMID 16781889] and [PMID 16429326]).

The water-soluble IPs are derived from the lipid, phosphatidylinositol 4,5-bisphosphate (PIP2, PI(4,5)P2, PtdIns 4,5-P2). Plc1p hydrolyses PIP2 to inositol 1,4,5-trisphosphate (IP3) and diacylglycerol, releasing IP3 from the membrane [PMID 8395015]. IP3 is then sequentially phosphorylated to inositol tetrakisphosphate (IP4) and inositol pentakisphosphate (IP5) by the inositol polyphosphate multikinase (IPMK) Arg82p [PMID 10720331, 11311242, 10683435] and reviewed in [PMID 16781889]. IP5 is further phosphorylated to inositol hexakisphosphate (IP6, phytate) by Ipk1p or to the inositol pyrophosphate diphosphoinositol tetrakisphosphate (PP-IP4) by Arg82p or Kcs1p [PMID 10960485, 10827188, 11311242] and reviewed in [PMID 16781889]. The fully phosphorylated ring of IP6 is further phosphorylated to the inositol pyrophosphates diphosphoinositol pentakisphosphate (PP-IP5, IP7) and bis-diphosphoinositol tetrakisphosphate (2[PP]-IP4, [PP]2-IP4, IP8) [PMID 17412958, 11956213, 10574768] reviewed in [PMID 16781889] and [PMID 16429326]. Two different forms of PP-IP5 have been identified, 5-PP-IP7 synthesized by Kcs1p and 4- or 6-PP-IP7 synthesized by Vip1p (the exact phosphorylation position has yet to be determined) [PMID 17412958]. Kcs1p and Vip1p are believed to work in concert to form [PP]2-IP4; the PP-IP5 product produced by one enzyme is converted to [PP]2-IP4 by the other enzyme [PMID 17412958]. [PP]2-IP4 was shown to be dephosphorylated to PP-IP5 and PP-IP5 to IP6 by the phosphatase Ddp1p, but the particular isomer(s) are not yet known [PMID 10419486].
